N-acetyl-tunicaminyl-uracil (cpd35446) in ModelSEED biochemistry

formula C17H25N3O11, charge 0, mass 447.398; SMILES CC(=O)N[C@H]1C(O)O[C@H](CC(O)[C@H]2O[C@@H](n3ccc(=O)[nH]c3=O)[C@H](O)[C@@H]2O)[C@H](O)[C@@H]1O; InChIKey MXFGZZZDXPGBMT-HFSNCODJSA-N

MetaCyc CPD-19364

Formed in:
- H2O + UDP-N-acetyl-tunicaminyl-uracil => UDP + H+ + N-acetyl-tunicaminyl-uracil (rxn44179, EC 3.6.1.M1)
Consumed in:
- UDP-N-acetylglucosamine + N-acetyl-tunicaminyl-uracil <=> UDP + H+ + GlcNAc-N-acetyl-tunicaminyl-uracil (rxn46032, EC 2.4.1.M16)